undecaprenyl-diphosphate phosphatase
Rhea reaction RHEA:28094 (part 2 of 3)

- Escherichia coli O17:K52:H18 (strain UMN026 / ExPEC): uppP, Undecaprenyl-diphosphatase (B7ND46; by sequence model)
- Escherichia coli O1:K1 / APEC: uppP, Undecaprenyl-diphosphatase (A1AFX9; by sequence model)
- Escherichia coli O45:K1 (strain S88 / ExPEC): uppP, Undecaprenyl-diphosphatase (B7MAD4; by sequence model)
- Escherichia coli O6:H1 (strain CFT073 / ATCC 700928 / UPEC): uppP, Undecaprenyl-diphosphatase (P67386; by sequence model)
- Escherichia coli O6:K15:H31 (strain 536 / UPEC): uppP, Undecaprenyl-diphosphatase (Q0TD49; by sequence model)
- Escherichia coli O7:K1 (strain IAI39 / ExPEC): uppP, Undecaprenyl-diphosphatase (B7NJS0; by sequence model)
- Escherichia coli O8 (strain IAI1): uppP, Undecaprenyl-diphosphatase (B7LZK7; by sequence model)
- Escherichia coli O81 (strain ED1a): uppP, Undecaprenyl-diphosphatase (B7N061; by sequence model)
- Escherichia coli O9:H4 (strain HS): uppP, Undecaprenyl-diphosphatase (A8A4L2; by sequence model)
- Escherichia fergusonii (strain ATCC 35469 / DSM 13698 / CCUG 18766 / IAM 14443 / JCM 21226 / LMG 7866 / NBRC 102419 / NCTC 12128 / CDC 0568-73): uppP, Undecaprenyl-diphosphatase (B7LQD5; by sequence model)
- Exiguobacterium artemiae (strain DSM 17290 / CCUG 55495 / CIP 109462 / JCM 13490 / 255-15) (Exiguobacterium sibiricum): uppP, Undecaprenyl-diphosphatase (B1YIX1; by sequence model)
- Fervidobacterium nodosum (strain ATCC 35602 / DSM 5306 / Rt17-B1): uppP, Undecaprenyl-diphosphatase (A7HJT4; by sequence model)
- Flavobacterium johnsoniae (strain ATCC 17061 / DSM 2064 / JCM 8514 / BCRC 14874 / CCUG 350202 / NBRC 14942 / NCIMB 11054 / UW101) (Cytophaga johnsonae): uppP, Undecaprenyl-diphosphatase (Q9RB37)
- Flavobacterium psychrophilum (strain ATCC 49511 / DSM 21280 / CIP 103535 / JIP02/86): uppP, Undecaprenyl-diphosphatase (A6H239; by sequence model)
- Frankia alni (strain DSM 45986 / CECT 9034 / ACN14a): uppP3, Undecaprenyl-diphosphatase 3 (Q0RHR9; by sequence model); uppP2, Undecaprenyl-diphosphatase 2 (Q0RJJ1; by sequence model); uppP1, Undecaprenyl-diphosphatase 1 (Q0RKT0; by sequence model)
- Frankia casuarinae (strain DSM 45818 / CECT 9043 / HFP020203 / CcI3): uppP3, Undecaprenyl-diphosphatase 3 (Q2J4I7; by sequence model); uppP2, Undecaprenyl-diphosphatase 2 (Q2J987; by sequence model); uppP1, Undecaprenyl-diphosphatase 1 (Q2JAC3; by sequence model)
- Fusobacterium nucleatum subsp. nucleatum (strain ATCC 25586 / DSM 15643 / BCRC 10681 / CIP 101130 / JCM 8532 / KCTC 2640 / LMG 13131 / VPI 4355): uppP, Undecaprenyl-diphosphatase (Q8RIA6; by sequence model)
- Gemmatimonas aurantiaca (strain DSM 14586 / JCM 11422 / NBRC 100505 / T-27): uppP, Undecaprenyl-diphosphatase (C1A8L5; by sequence model)
- Geobacillus kaustophilus (strain HTA426): uppP, Undecaprenyl-diphosphatase (Q5L3H7; by sequence model)
- Geobacillus sp. (strain WCH70): uppP, Undecaprenyl-diphosphatase (C5D3Y4; by sequence model)
- Geobacillus thermodenitrificans (strain NG80-2): uppP, Undecaprenyl-diphosphatase (A4IJS3; by sequence model)
- Geobacter metallireducens (strain ATCC 53774 / DSM 7210 / GS-15): uppP, Undecaprenyl-diphosphatase (Q39QX7; by sequence model)
- Geobacter sulfurreducens (strain ATCC 51573 / DSM 12127 / PCA): uppP, Undecaprenyl-diphosphatase (P60938; by sequence model)
- Geotalea daltonii (strain DSM 22248 / JCM 15807 / FRC-32) (Geobacter daltonii): uppP, Undecaprenyl-diphosphatase (B9M0D1; by sequence model)
- Gloeobacter violaceus (strain ATCC 29082 / PCC 7421): uppP, Undecaprenyl-diphosphatase (Q7NG92; by sequence model)
- Gluconacetobacter diazotrophicus (strain ATCC 49037 / DSM 5601 / CCUG 37298 / CIP 103539 / LMG 7603 / PAl5): uppP, Undecaprenyl-diphosphatase (A9HI81; by sequence model)
- Gluconobacter oxydans (strain 621H) (Gluconobacter suboxydans): uppP, Undecaprenyl-diphosphatase (Q5FUS6; by sequence model)
- Granulibacter bethesdensis (strain ATCC BAA-1260 / CGDNIH1): uppP, Undecaprenyl-diphosphatase (Q0BTT3; by sequence model)
- Haemophilus influenzae (strain ATCC 51907 / DSM 11121 / KW20 / Rd): pgpB, Phosphatidylglycerophosphatase B (P44570)
- Hahella chejuensis (strain KCTC 2396): uppP, Undecaprenyl-diphosphatase (Q2SL19; by sequence model)
- Halalkalibacterium halodurans (strain ATCC BAA-125 / DSM 18197 / FERM 7344 / JCM 9153 / C-125) (Bacillus halodurans): uppP2, Undecaprenyl-diphosphatase 2 (Q9KCP8; by sequence model); uppP1, Undecaprenyl-diphosphatase 1 (Q9KFL5; by sequence model)
- Haloarcula marismortui (strain ATCC 43049 / DSM 3752 / JCM 8966 / VKM B-1809) (Halobacterium marismortui): uppP, Undecaprenyl-diphosphatase (Q5UXT1)
- Halorhodospira halophila (strain DSM 244 / SL1) (Ectothiorhodospira halophila (strain DSM 244 / SL1)): uppP, Undecaprenyl-diphosphatase (A1WUY5; by sequence model)
- Halothermothrix orenii (strain H 168 / OCM 544 / DSM 9562): uppP, Undecaprenyl-diphosphatase (B8CWG2; by sequence model)
- Herminiimonas arsenicoxydans: uppP, Undecaprenyl-diphosphatase (A4G8J0; by sequence model)
- Hydrogenovibrio crunogenus (strain DSM 25203 / XCL-2) (Thiomicrospira crunogena): uppP, Undecaprenyl-diphosphatase (Q31EL5; by sequence model)
- Hyphomonas neptunium (strain ATCC 15444): uppP, Undecaprenyl-diphosphatase (Q0C618; by sequence model)
- Idiomarina loihiensis (strain ATCC BAA-735 / DSM 15497 / L2-TR): uppP, Undecaprenyl-diphosphatase (Q5QUY5; by sequence model)
- Jannaschia sp. (strain CCS1): uppP, Undecaprenyl-diphosphatase (Q28VU8; by sequence model)
- Janthinobacterium sp. (strain Marseille) (Minibacterium massiliensis): uppP, Undecaprenyl-diphosphatase (A6T273; by sequence model)
- Kineococcus radiotolerans (strain ATCC BAA-149 / DSM 14245 / SRS30216): uppP, Undecaprenyl-diphosphatase (A6W915; by sequence model)
- Klebsiella pneumoniae subsp. pneumoniae (strain ATCC 700721 / MGH 78578): uppP, Undecaprenyl-diphosphatase (A6TE36; by sequence model)
- Klebsiella variicola (strain 342) (Klebsiella pneumoniae): uppP, Undecaprenyl-diphosphatase (B5XU34; by sequence model)
- Kocuria rhizophila (strain ATCC 9341 / DSM 348 / NBRC 103217 / DC2201): uppP, Undecaprenyl-diphosphatase (B2GIP7; by sequence model)
- Korarchaeum cryptofilum (strain OPF8): uppP, Undecaprenyl-diphosphatase (B1L557; by sequence model)
- Koribacter versatilis (strain Ellin345): uppP, Undecaprenyl-diphosphatase (Q1IPW7; by sequence model)
- Kosmotoga olearia (strain ATCC BAA-1733 / DSM 21960 / TBF 19.5.1): uppP, Undecaprenyl-diphosphatase (C5CGT6; by sequence model)
- Lachnoclostridium phytofermentans (strain ATCC 700394 / DSM 18823 / ISDg) (Clostridium phytofermentans): uppP, Undecaprenyl-diphosphatase (A9KNK1; by sequence model)
- Lacticaseibacillus casei (strain BL23) (Lactobacillus casei): uppP, Undecaprenyl-diphosphatase (B3WCK5; by sequence model)
- Lacticaseibacillus paracasei (strain ATCC 334 / BCRC 17002 / CCUG 31169 / CIP 107868 / KCTC 3260 / NRRL B-441) (Lactobacillus paracasei): uppP, Undecaprenyl-diphosphatase (Q03AR6; by sequence model)
- Lactiplantibacillus plantarum (strain ATCC BAA-793 / NCIMB 8826 / WCFS1) (Lactobacillus plantarum): uppP, Undecaprenyl-diphosphatase (Q88SK7; by sequence model)
- Lactobacillus delbrueckii subsp. bulgaricus (strain ATCC 11842 / DSM 20081 / BCRC 10696 / JCM 1002 / NBRC 13953 / NCIMB 11778 / NCTC 12712 / WDCM 00102 / Lb 14): uppP, Undecaprenyl-diphosphatase (Q1GB63; by sequence model)
- Lactobacillus delbrueckii subsp. bulgaricus (strain ATCC BAA-365 / Lb-18): uppP, Undecaprenyl-diphosphatase (Q04BL0; by sequence model)
- Lactococcus lactis subsp. cremoris (strain MG1363): uppP, Undecaprenyl-diphosphatase (A2RNZ5; by sequence model)
- Lactococcus lactis subsp. cremoris (strain SK11): uppP, Undecaprenyl-diphosphatase (Q02VT8; by sequence model)
- Lactococcus lactis subsp. lactis (strain IL1403) (Streptococcus lactis): uppP, Undecaprenyl-diphosphatase (Q9CDM7; by sequence model)
- Laribacter hongkongensis (strain HLHK9): uppP, Undecaprenyl-diphosphatase (C1D4X7; by sequence model)
- Latilactobacillus sakei subsp. sakei (strain 23K) (Lactobacillus sakei subsp. sakei): uppP, Undecaprenyl-diphosphatase (Q38VP0; by sequence model)
- Lawsonia intracellularis (strain PHE/MN1-00): uppP, Undecaprenyl-diphosphatase (Q1MQW6; by sequence model)
- Leptospira biflexa serovar Patoc (strain Patoc 1 / ATCC 23582 / Paris): uppP, Undecaprenyl-diphosphatase (B0SS37; by sequence model)
- Leptospira biflexa serovar Patoc (strain Patoc 1 / Ames): uppP, Undecaprenyl-diphosphatase (B0S9E8; by sequence model)
- Leptospira borgpetersenii serovar Hardjo-bovis (strain JB197): uppP, Undecaprenyl-diphosphatase (Q04SA1; by sequence model)
- Leptospira borgpetersenii serovar Hardjo-bovis (strain L550): uppP, Undecaprenyl-diphosphatase (Q050C7; by sequence model)
- Leptospira interrogans serogroup Icterohaemorrhagiae serovar Lai (strain 56601): uppP, Undecaprenyl-diphosphatase (Q8F397; by sequence model)
- Leptospira interrogans serogroup Icterohaemorrhagiae serovar copenhageni (strain Fiocruz L1-130): uppP, Undecaprenyl-diphosphatase (P62465; by sequence model)
- Leuconostoc citreum (strain KM20): uppP, Undecaprenyl-diphosphatase (B1MW96; by sequence model)
- Leuconostoc mesenteroides subsp. mesenteroides (strain ATCC 8293 / DSM 20343 / BCRC 11652 / CCM 1803 / JCM 6124 / NCDO 523 / NBRC 100496 / NCIMB 8023 / NCTC 12954 / NRRL B-1118 / 37Y): uppP, Undecaprenyl-diphosphatase (Q03ZT9; by sequence model)
- Limosilactobacillus fermentum (strain NBRC 3956 / LMG 18251) (Lactobacillus fermentum): uppP, Undecaprenyl-diphosphatase (B2GDY8; by sequence model)
- Macrococcoides caseolyticum (strain JCSC5402) (Macrococcus caseolyticus): uppP, Undecaprenyl-diphosphatase (B9EA92; by sequence model)
- Magnetococcus marinus (strain ATCC BAA-1437 / JCM 17883 / MC-1): uppP, Undecaprenyl-diphosphatase (A0L9F4; by sequence model)
- Maricaulis maris (strain MCS10) (Caulobacter maris): uppP, Undecaprenyl-diphosphatase (Q0ATH6; by sequence model)
- Maridesulfovibrio salexigens (strain ATCC 14822 / DSM 2638 / NCIMB 8403 / VKM B-1763) (Desulfovibrio salexigens): uppP, Undecaprenyl-diphosphatase (C6BUE1; by sequence model)
- Marinobacter nauticus (strain ATCC 700491 / DSM 11845 / VT8) (Marinobacter aquaeolei): uppP, Undecaprenyl-diphosphatase (A1U6U1; by sequence model)
- Mesorhizobium japonicum (strain LMG 29417 / CECT 9101 / MAFF 303099) (Mesorhizobium loti (strain MAFF 303099)): uppP1, Undecaprenyl-diphosphatase 1 (Q98DM7; by sequence model); uppP2, Undecaprenyl-diphosphatase 2 (Q98NJ1; by sequence model)
- Methanobrevibacter smithii (strain ATCC 35061 / DSM 861 / OCM 144 / PS): uppP, Undecaprenyl-diphosphatase (A5UMH8; by sequence model)
- Methanococcoides burtonii (strain DSM 6242 / NBRC 107633 / OCM 468 / ACE-M): uppP, Undecaprenyl-diphosphatase (Q12UC1; by sequence model)
- Methanococcus aeolicus (strain ATCC BAA-1280 / DSM 17508 / OCM 812 / Nankai-3): uppP, Undecaprenyl-diphosphatase (A6UWS5; by sequence model)
- Methanococcus maripaludis (strain C5 / ATCC BAA-1333): uppP, Undecaprenyl-diphosphatase (A4FX27; by sequence model)
- Methanococcus maripaludis (strain C6 / ATCC BAA-1332): uppP, Undecaprenyl-diphosphatase (A9AAG5; by sequence model)
- Methanococcus maripaludis (strain C7 / ATCC BAA-1331): uppP, Undecaprenyl-diphosphatase (A6VG87; by sequence model)
- Methanococcus maripaludis (strain DSM 14266 / JCM 13030 / NBRC 101832 / S2 / LL): uppP, Undecaprenyl-diphosphatase (P60942; by sequence model)
- Methanococcus vannielii (strain ATCC 35089 / DSM 1224 / JCM 13029 / OCM 148 / SB): uppP, Undecaprenyl-diphosphatase (A6UPF1; by sequence model)
- Methanopyrus kandleri (strain AV19 / DSM 6324 / JCM 9639 / NBRC 100938): uppP, Undecaprenyl-diphosphatase (Q8TW25; by sequence model)
- Methanosphaera stadtmanae (strain ATCC 43021 / DSM 3091 / JCM 11832 / MCB-3): uppP, Undecaprenyl-diphosphatase (Q2NIA2; by sequence model)
- Methanothermobacter thermautotrophicus (strain ATCC 29096 / DSM 1053 / JCM 10044 / NBRC 100330 / Delta H) (Methanobacterium thermoautotrophicum): uppP, Undecaprenyl-diphosphatase (O27479)
- Methanothrix thermoacetophila (strain DSM 6194 / JCM 14653 / NBRC 101360 / PT) (Methanosaeta thermophila): uppP, Undecaprenyl-diphosphatase (A0B9M2; by sequence model)
- Methylacidiphilum infernorum (isolate V4) (Methylokorus infernorum (strain V4)): uppP, Undecaprenyl-diphosphatase (B3E171; by sequence model)
- Methylibium petroleiphilum (strain ATCC BAA-1232 / LMG 22953 / PM1): uppP, Undecaprenyl-diphosphatase (A2SEL8; by sequence model)
- Methylobacillus flagellatus (strain ATCC 51484 / DSM 6875 / VKM B-1610 / KT): uppP, Undecaprenyl-diphosphatase (Q1GY95; by sequence model)
- Methylococcus capsulatus (strain ATCC 33009 / NCIMB 11132 / Bath): uppP, Undecaprenyl-diphosphatase (Q60B18; by sequence model)
- Micrococcus luteus (strain ATCC 4698 / DSM 20030 / JCM 1464 / CCM 169 / CCUG 5858 / IAM 1056 / NBRC 3333 / NCIMB 9278 / NCTC 2665 / VKM Ac-2230) (Micrococcus lysodeikticus): uppP, Undecaprenyl-diphosphatase (C5CBT8; by sequence model)
- Moorella thermoacetica (strain ATCC 39073 / JCM 9320): uppP, Undecaprenyl-diphosphatase (Q2RKY8; by sequence model)
- Mycobacterium avium (strain 104): uppP, Undecaprenyl-diphosphatase (A0QGK1; by sequence model)
- Mycobacterium bovis (strain ATCC BAA-935 / AF2122/97): uppP, Undecaprenyl-diphosphatase (Q7VEQ2; by sequence model)
- Mycobacterium bovis (strain BCG / Pasteur 1173P2): uppP, Undecaprenyl-diphosphatase (A1KKH9; by sequence model)
- Mycobacterium bovis (strain BCG / Tokyo 172 / ATCC 35737 / TMC 1019): uppP, Undecaprenyl-diphosphatase (C1AQ52; by sequence model)
- Mycobacterium leprae (strain Br4923): uppP, Undecaprenyl-diphosphatase (B8ZRD4; by sequence model)
- Mycobacterium leprae (strain TN): uppP, Undecaprenyl-diphosphatase (Q9CC42; by sequence model)
- Mycobacterium marinum (strain ATCC BAA-535 / M): uppP, Undecaprenyl-diphosphatase (B2HFY7; by sequence model)
- Mycobacterium sp. (strain JLS): uppP, Undecaprenyl-diphosphatase (A3Q1C2; by sequence model)
- Mycobacterium sp. (strain KMS): uppP, Undecaprenyl-diphosphatase (A1UHV6; by sequence model)
- Mycobacterium sp. (strain MCS): uppP, Undecaprenyl-diphosphatase (Q1B769; by sequence model)
- Mycobacterium tuberculosis (strain ATCC 25177 / H37Ra): uppP, Undecaprenyl-diphosphatase (A5U4G2; by sequence model)
- Mycobacterium tuberculosis (strain ATCC 25618 / H37Rv): uppP, Undecaprenyl-diphosphatase (P9WFF9; by sequence model)
- Mycobacterium tuberculosis (strain CDC 1551 / Oshkosh): uppP, Undecaprenyl-diphosphatase (P9WFF8; by sequence model)
- Mycobacterium ulcerans (strain Agy99): uppP, Undecaprenyl-diphosphatase (A0PQW1; by sequence model)
- Mycolicibacterium gilvum (strain PYR-GCK) (Mycobacterium gilvum (strain PYR-GCK)): uppP, Undecaprenyl-diphosphatase (A4TB90; by sequence model)
- Mycolicibacterium paratuberculosis (strain ATCC BAA-968 / K-10) (Mycobacterium paratuberculosis): uppP, Undecaprenyl-diphosphatase (P60939; by sequence model)
- Mycolicibacterium smegmatis (strain ATCC 700084 / mc(2)155) (Mycobacterium smegmatis): uppP, Undecaprenyl-diphosphatase (A0QZY5; by sequence model)
- Mycolicibacterium vanbaalenii (strain DSM 7251 / JCM 13017 / BCRC 16820 / KCTC 9966 / NRRL B-24157 / PYR-1) (Mycobacterium vanbaalenii): uppP, Undecaprenyl-diphosphatase (A1TAS8; by sequence model)
- Myxococcus xanthus (strain DK1622): uppP, Undecaprenyl-diphosphatase (Q1CY86; by sequence model)
- Nautilia profundicola (strain ATCC BAA-1463 / DSM 18972 / AmH): uppP, Undecaprenyl-diphosphatase (B9L7I2; by sequence model)
- Neisseria gonorrhoeae (strain ATCC 700825 / FA 1090): uppP, Undecaprenyl-diphosphatase (Q5F6K4; by sequence model)
- Neisseria gonorrhoeae (strain NCCP11945): uppP, Undecaprenyl-diphosphatase (B4RQE0; by sequence model)
- Neisseria meningitidis serogroup A / serotype 4A (strain DSM 15465 / Z2491): uppP, Undecaprenyl-diphosphatase (Q9JSY6; by sequence model)
- Neisseria meningitidis serogroup B (strain ATCC BAA-335 / MC58): uppP, Undecaprenyl-diphosphatase (Q9K0Z3; by sequence model)
- Neisseria meningitidis serogroup C (strain 053442): uppP, Undecaprenyl-diphosphatase (A9M2I7; by sequence model)
- Neisseria meningitidis serogroup C / serotype 2a (strain ATCC 700532 / DSM 15464 / FAM18): uppP, Undecaprenyl-diphosphatase (A1KVM7; by sequence model)
- Nitratidesulfovibrio vulgaris (strain ATCC 29579 / DSM 644 / CCUG 34227 / NCIMB 8303 / VKM B-1760 / Hildenborough) (Desulfovibrio vulgaris): uppP, Undecaprenyl-diphosphatase (P62464; by sequence model)
- Nitratidesulfovibrio vulgaris (strain DP4) (Desulfovibrio vulgaris): uppP, Undecaprenyl-diphosphatase (A1VDC9; by sequence model)
- Nitrobacter hamburgensis (strain DSM 10229 / NCIMB 13809 / X14): uppP, Undecaprenyl-diphosphatase (Q1QRR2; by sequence model)
- Nitrobacter winogradskyi (strain ATCC 25391 / DSM 10237 / CIP 104748 / NCIMB 11846 / Nb-255): uppP, Undecaprenyl-diphosphatase (Q3SWA8; by sequence model)
- Nitrosococcus oceani (strain ATCC 19707 / BCRC 17464 / JCM 30415 / NCIMB 11848 / C-107): uppP, Undecaprenyl-diphosphatase (Q3J7B5; by sequence model)
- Nitrosomonas europaea (strain ATCC 19718 / CIP 103999 / KCTC 2705 / NBRC 14298): uppP, Undecaprenyl-diphosphatase (Q82Y49; by sequence model)
- Nitrosomonas eutropha (strain DSM 101675 / C91 / Nm57): uppP, Undecaprenyl-diphosphatase (Q0AJJ0; by sequence model)
- Nitrosospira multiformis (strain ATCC 25196 / NCIMB 11849 / C 71): uppP, Undecaprenyl-diphosphatase (Q2Y6P3; by sequence model)
- Nocardia farcinica (strain IFM 10152): uppP, Undecaprenyl-diphosphatase (Q5YVL4; by sequence model)
- Nocardioides sp. (strain ATCC BAA-499 / JS614): uppP, Undecaprenyl-diphosphatase (A1SJZ1; by sequence model)
- Nostoc sp. (strain PCC 7120 / SAG 25.82 / UTEX 2576): uppP, Undecaprenyl-diphosphatase (Q8YXJ9; by sequence model)
- Novosphingobium aromaticivorans (strain ATCC 700278 / DSM 12444 / CCUG 56034 / CIP 105152 / NBRC 16084 / F199): uppP, Undecaprenyl-diphosphatase (Q2G3F4; by sequence model)
- Oceanobacillus iheyensis (strain DSM 14371 / CIP 107618 / JCM 11309 / KCTC 3954 / HTE831): uppP, Undecaprenyl-diphosphatase (Q8CXK0; by sequence model)
- Oenococcus oeni (strain ATCC BAA-331 / PSU-1): uppP2, Undecaprenyl-diphosphatase 2 (Q04D15; by sequence model); uppP1, Undecaprenyl-diphosphatase 1 (Q04FK3; by sequence model)
- Oleidesulfovibrio alaskensis (strain ATCC BAA-1058 / DSM 17464 / G20) (Desulfovibrio alaskensis): uppP, Undecaprenyl-diphosphatase (Q310A3; by sequence model)
- Paenarthrobacter aurescens (strain TC1): uppP, Undecaprenyl-diphosphatase (A1R6P8; by sequence model)
- Parabacteroides distasonis (strain ATCC 8503 / DSM 20701 / CIP 104284 / JCM 5825 / NCTC 11152): uppP, Undecaprenyl-diphosphatase (A6LEL8; by sequence model)
- Paraburkholderia xenovorans (strain LB400): uppP1, Undecaprenyl-diphosphatase 1 (Q13V13; by sequence model); uppP2, Undecaprenyl-diphosphatase 2 (Q13W85; by sequence model)
- Paracidovorax citrulli (strain AAC00-1) (Acidovorax citrulli): uppP, Undecaprenyl-diphosphatase (A1TNT7; by sequence model)
- Paracoccus denitrificans (strain Pd 1222): uppP, Undecaprenyl-diphosphatase (A1AZA9; by sequence model)
- Paramagnetospirillum magneticum (strain ATCC 700264 / AMB-1) (Magnetospirillum magneticum): uppP2, Undecaprenyl-diphosphatase 2 (Q2W724; by sequence model); uppP1, Undecaprenyl-diphosphatase 1 (Q2W9Z8; by sequence model)
- Parasynechococcus marenigrum (strain WH8102): uppP, Undecaprenyl-diphosphatase (Q7U482; by sequence model)
- Parvibaculum lavamentivorans (strain DS-1 / DSM 13023 / NCIMB 13966): uppP, Undecaprenyl-diphosphatase (A7HS58; by sequence model)
- Pectobacterium atrosepticum (strain SCRI 1043 / ATCC BAA-672) (Erwinia carotovora subsp. atroseptica): uppP, Undecaprenyl-diphosphatase (Q6D159; by sequence model)
- Pectobacterium carotovorum subsp. carotovorum (strain PC1): uppP, Undecaprenyl-diphosphatase (C6DDL8; by sequence model)
- Pelagibacter ubique (strain HTCC1062): uppP, Undecaprenyl-diphosphatase (Q4FNI5; by sequence model)
- Pelobacter propionicus (strain DSM 2379 / NBRC 103807 / OttBd1): uppP, Undecaprenyl-diphosphatase (A1AV04; by sequence model)
- Pelodictyon phaeoclathratiforme (strain DSM 5477 / BU-1): uppP, Undecaprenyl-diphosphatase (B4SDS7; by sequence model)
- Pelotomaculum thermopropionicum (strain DSM 13744 / JCM 10971 / SI): uppP, Undecaprenyl-diphosphatase (A5D2Q9; by sequence model)
- Persephonella marina (strain DSM 14350 / EX-H1): uppP, Undecaprenyl-diphosphatase (C0QU08; by sequence model)
- Phenylobacterium zucineum (strain HLK1): uppP, Undecaprenyl-diphosphatase (B4RCI1; by sequence model)
- Phocaeicola vulgatus (strain ATCC 8482 / DSM 1447 / JCM 5826 / CCUG 4940 / NBRC 14291 / NCTC 11154) (Bacteroides vulgatus): uppP, Undecaprenyl-diphosphatase (A6KZJ8; by sequence model)
- Photobacterium profundum (strain SS9): uppP, Undecaprenyl-diphosphatase (P62466; by sequence model)
- Photorhabdus laumondii subsp. laumondii (strain DSM 15139 / CIP 105565 / TT01) (Photorhabdus luminescens subsp. laumondii): uppP, Undecaprenyl-diphosphatase (Q7N0B9; by sequence model)
- Polaromonas naphthalenivorans (strain CJ2): uppP, Undecaprenyl-diphosphatase (A1VLZ3; by sequence model)
- Polaromonas sp. (strain JS666 / ATCC BAA-500): uppP, Undecaprenyl-diphosphatase (Q127N8; by sequence model)
- Polynucleobacter necessarius subsp. necessarius (strain STIR1): uppP, Undecaprenyl-diphosphatase (B1XTA2; by sequence model)
- Porphyromonas gingivalis (strain ATCC 33277 / DSM 20709 / CIP 103683 / JCM 12257 / NCTC 11834 / 2561): uppP, Undecaprenyl-diphosphatase (B2RI95; by sequence model)
- Porphyromonas gingivalis (strain ATCC BAA-308 / W83): uppP, Undecaprenyl-diphosphatase (Q7MUH6; by sequence model)
- Prochlorococcus marinus (strain AS9601): uppP, Undecaprenyl-diphosphatase (A2BQX7; by sequence model)
- Prochlorococcus marinus (strain MIT 9215): uppP, Undecaprenyl-diphosphatase (A8G4L8; by sequence model)
- Prochlorococcus marinus (strain MIT 9301): uppP, Undecaprenyl-diphosphatase (A3PCQ0; by sequence model)
- Prochlorococcus marinus (strain MIT 9303): uppP, Undecaprenyl-diphosphatase (A2C666; by sequence model)
- Prochlorococcus marinus (strain MIT 9312): uppP, Undecaprenyl-diphosphatase (Q31B42; by sequence model)
- Prochlorococcus marinus (strain MIT 9313): uppP, Undecaprenyl-diphosphatase (Q7V8Z1; by sequence model)
- Prochlorococcus marinus (strain MIT 9515): uppP, Undecaprenyl-diphosphatase (A2BWT5; by sequence model)
- Prochlorococcus marinus (strain NATL1A): uppP, Undecaprenyl-diphosphatase (A2C1W8; by sequence model)
- Prochlorococcus marinus (strain NATL2A): uppP, Undecaprenyl-diphosphatase (Q46L84; by sequence model)
- Prochlorococcus marinus (strain SARG / CCMP1375 / SS120): uppP, Undecaprenyl-diphosphatase (Q7VCK5; by sequence model)
- Prochlorococcus marinus subsp. pastoris (strain CCMP1986 / NIES-2087 / MED4): uppP, Undecaprenyl-diphosphatase (Q7V1C3; by sequence model)
- Prosthecochloris aestuarii (strain DSM 271 / SK 413): uppP, Undecaprenyl-diphosphatase (B4S3H1; by sequence model)
- Protochlamydia amoebophila (strain UWE25): uppP, Undecaprenyl-diphosphatase (Q6ME04; by sequence model)
- Pseudarthrobacter chlorophenolicus (strain ATCC 700700 / DSM 12829 / CIP 107037 / JCM 12360 / KCTC 9906 / NCIMB 13794 / A6) (Arthrobacter chlorophenolicus): uppP, Undecaprenyl-diphosphatase (B8H8K7; by sequence model)
- Pseudoalteromonas atlantica (strain T6c / ATCC BAA-1087): uppP, Undecaprenyl-diphosphatase (Q15X16; by sequence model)
- Pseudoalteromonas translucida (strain TAC 125): uppP2, Undecaprenyl-diphosphatase 2 (Q3IDA4; by sequence model); uppP1, Undecaprenyl-diphosphatase 1 (Q3IHV1; by sequence model)
- Pseudomonas aeruginosa (strain ATCC 15692 / DSM 22644 / CIP 104116 / JCM 14847 / LMG 12228 / 1C / PRS 101 / PAO1): uppP, Undecaprenyl-diphosphatase (Q9I2E5; by sequence model)
- Pseudomonas aeruginosa (strain LESB58): uppP, Undecaprenyl-diphosphatase (B7VAE6; by sequence model)
- Pseudomonas aeruginosa (strain UCBPP-PA14): uppP, Undecaprenyl-diphosphatase (Q02LA5; by sequence model)
- Pseudomonas entomophila (strain DSM 28517 / CCUG 61470 / CECT 7985 / L48): uppP, Undecaprenyl-diphosphatase (Q1I9H0; by sequence model)
- Pseudomonas fluorescens (strain ATCC BAA-477 / NRRL B-23932 / Pf-5): uppP, Undecaprenyl-diphosphatase (Q4KC13; by sequence model)
- Pseudomonas fluorescens (strain Pf0-1): uppP2, Undecaprenyl-diphosphatase 2 (Q3K9J0; by sequence model); uppP1, Undecaprenyl-diphosphatase 1 (Q3KD12; by sequence model)
- Pseudomonas paraeruginosa (strain DSM 24068 / PA7) (Pseudomonas aeruginosa (strain PA7)): uppP, Undecaprenyl-diphosphatase (A6V6L2; by sequence model)
- Pseudomonas putida (strain ATCC 47054 / DSM 6125 / CFBP 8728 / NCIMB 11950 / KT2440): uppP, Undecaprenyl-diphosphatase (Q88IY7; by sequence model)
- Pseudomonas putida (strain ATCC 700007 / DSM 6899 / JCM 31910 / BCRC 17059 / LMG 24140 / F1): uppP, Undecaprenyl-diphosphatase (A5W499; by sequence model)
- Pseudomonas putida (strain GB-1): uppP, Undecaprenyl-diphosphatase (B0KUY1; by sequence model)
- Pseudomonas putida (strain W619): uppP, Undecaprenyl-diphosphatase (B1J8R9; by sequence model)
- Pseudomonas savastanoi pv. phaseolicola (strain 1448A / Race 6) (Pseudomonas syringae pv. phaseolicola (strain 1448A / Race 6)): uppP, Undecaprenyl-diphosphatase (Q48JI5; by sequence model)
- Pseudomonas syringae pv. syringae (strain B728a): uppP, Undecaprenyl-diphosphatase (Q4ZS30; by sequence model)
- Pseudomonas syringae pv. tomato (strain ATCC BAA-871 / DC3000): uppP, Undecaprenyl-diphosphatase (Q880L3; by sequence model)
- Psychrobacter arcticus (strain DSM 17307 / VKM B-2377 / 273-4): uppP, Undecaprenyl-diphosphatase (Q4FR05; by sequence model)
- Psychrobacter cryohalolentis (strain ATCC BAA-1226 / DSM 17306 / VKM B-2378 / K5): uppP, Undecaprenyl-diphosphatase (Q1Q993; by sequence model)
- Psychrobacter sp. (strain PRwf-1): uppP, Undecaprenyl-diphosphatase (A5WCV5; by sequence model)
- Psychromonas ingrahamii (strain DSM 17664 / CCUG 51855 / 37): uppP, Undecaprenyl-diphosphatase (A1SRC7; by sequence model)
- Pyrobaculum aerophilum (strain ATCC 51768 / DSM 7523 / JCM 9630 / CIP 104966 / NBRC 100827 / IM2): uppP, Undecaprenyl-diphosphatase (Q8ZYX0; by sequence model)
- Pyrobaculum islandicum (strain DSM 4184 / JCM 9189 / GEO3): uppP, Undecaprenyl-diphosphatase (A1RQS3; by sequence model)
- Ralstonia nicotianae (strain ATCC BAA-1114 / GMI1000) (Ralstonia solanacearum): uppP, Undecaprenyl-diphosphatase (Q8Y1I9; by sequence model)
